Automatic matches of the figure's words to Homo sapiens gene names (unchecked): FAM53B, TRPV1, FGFR3, PSMD4, THBS1, VIP, CPAMD8, CNR1, CNR2

Caption: Distribution of receptors in the enteric nervous system (ENS) involved in regulating gastrointestinal motility by cannabinoids. AEA and phytocannabinoids influence cannabinoid receptors 1 (CB1) located on enteric neurons, inhibiting the release of acetylcholine (ACh) and muscle contractility [8,71]. The role of CB2 receptors in the regulation of motility is significantly smaller and seems to be important in pathophysiological states such as inflammation [6]. AEA can influence gut contractility via a non-cannabinoid receptor pathway, through the transient receptor potential cation channel subfamily V member 1 (TRPV1) [50], located on the enteric neurons, and G protein-coupled receptor 55 (GPR55) [51], as a putative endocannabinoid receptor. CM—circular muscles, LM—longitudinal muscles, MP—myenteric plexus, SMP—submucosal plexus, VIP—vasoactive intestinal peptide, SP—substance P. The figure was created with BioRender.com, accessed on 29 April 2024
Paper: Effects of Cannabinoids on Intestinal Motility, Barrier Permeability, and Therapeutic Potential in Gastrointestinal Diseases. Kijan Crowley, et al. Int J Mol Sci. 2024 Jun;25(12). PMC11203611, F5
Pathway figure: Distribution of receptors in the enteric nervous system (ENS) involved in regulating gastrointestinal motility by cannabinoids
